TNS1
Organism: Homo sapiens
Identifier: Q9HBL0
Protein name: Tensin-1

Regulation collected from pathway and interaction resources:
- BCAR1 (Breast cancer anti-estrogen resistance protein 1) acts on TNS1 [Adhesome, Li2012, Wang; PMID 8810278]
- CAPN1 (Calpain-1 catalytic subunit) inhibits TNS1 [Adhesome, Wang; PMID 11023826]
- CAPN2 (Calpain-2 catalytic subunit) inhibits TNS1 [Adhesome, HPRD, Wang; PMID 11023826]
- PTK2 (Focal adhesion kinase 1) acts on TNS1 [Adhesome, HPRD, PhosphoPoint, Wang; PMID 9553131]
- AR (Androgen receptor) regulates transcription of TNS1 [HTRIdb; PMID 20610535]
- HIF1A (Hypoxia-inducible factor 1-alpha) regulates transcription of TNS1 [HTRIdb, PAZAR, ReMap, DoRothEA confidence B; PMID 19828020]
- hsa-miR-31 targets the mRNA of TNS1 [miRTarBase; PMID 35037949]
- hsa-miR-548j-5p targets the mRNA of TNS1 [miRTarBase; PMID 26949125]
- Binding partners, no direction known: ACTB [Adhesome, Wang; PMID 8195290]; ITGB1 [Adhesome, Wang; PMID 14592531]; YWHAZ [SPIKE; PMID 20936779]

Intercellular roles and location: intracellular, intracellular intercellular related
NetPath pathways: Epidermal growth factor receptor (EGFR)